A KEGG ortholog group

Functional classification:
- KEGG Orthology (KO) > Brite Hierarchies > Protein families: signaling and cellular processes > Cilium and associated proteins
- Cilium and associated proteins > Other cilia and associated proteins > Other cilium assembly proteins

Name of this ortholog: protein DPCD
KEGG ortholog K20800
Symbol: DPCD

Genes in model organisms:
- Homo sapiens (human): DPCD
- Mus musculus (house mouse): Dpcd
- Drosophila melanogaster (fruit fly): CG13901
- Rattus norvegicus (rat): Dpcd
- Danio rerio (zebrafish): dpcd

References:
- Zariwala M et al. Investigation of the possible role of a novel gene, DPCD, in primary ciliary dyskinesia. Am J Respir Cell Mol Biol 30:428-34 (2004) doi:10.1165/rcmb.2003-0338RC
